S100a7a (MGI:MGI:2687194)
GO-CAM causal activity model. Organism: Mus musculus.

Annotated activities:
- S100a7a has chemoattractant activity; occurs in leukocyte [direct assay: PMID 21148126]
- S100a7a has identical protein binding [sequence orthology: PMID 21148126]
- S100a7a acts causally upstream of or within cytokine production (occurs in T cell) [direct assay: PMID 21148126]
- S100a7a acts causally upstream of or within inflammatory response [genetic interaction: PMID 21148126]
- S100a7a has protein binding; input Ager [physical interaction: PMID 21148126]
Other statements:
- S100a7a (located in extracellular region (part of keratinocyte)) [direct assay: PMID 21148126]